L-serine biosynthesis in Leptospira interrogans serogroup Icterohaemorrhagiae serovar Lai (strain 56601)

Class: Amino-acid biosynthesis

Sub-pathway: L-serine from 3-phospho-D-glycerate
Step 2 of 3: Phosphoserine aminotransferase, gene serC (LA_0366), UniProt Q8F930, EC 2.6.1.52
  O-phospho-L-serine + 2-oxoglutarate = 3-phosphooxypyruvate + L-glutamate [RHEA:14329]
  4-(phosphooxy)-L-threonine + 2-oxoglutarate = (R)-3-hydroxy-2-oxo-4-phosphooxybutanoate + L-glutamate [RHEA:16573]
  Cofactors: pyridoxal 5'-phosphate
  Location: Cytoplasm
  Evidence for the pathway: by sequence model
